Reaction: Glycochenodeoxycholic acid 3-sulfate (MNXM1092998) + adenosine 3',5'-bisphosphate (MNXM1103458) = 3'-phosphoadenylyl sulfate (MNXM1104555) + glycochenodeoxycholate (MNXM732862)
Not balanced or not checked.

The same reaction in each source database:
- BiGG: H+ + Adenosine 3',5'-bisphosphate + Glycochenodeoxycholic acid 3-sulfate = 3'-Phosphoadenylyl sulfate + Chenodeoxyglycocholate

Names: Glycochenodeoxycholic acid sulfotransferase

Source identifiers: BiGG GCDCASULT
MetaNetX MNXR157531
